FABP1: pathway-derived functional interactions
Reactome functional interaction network. Organism: Homo sapiens.

FABP1 is acted on by [expression control] HDAC2, JUND, MYC.
FABP1 is functionally linked, without direction, to [shared input] CARM1, CHD9, CREBBP, HDAC3, HELZ2, MED1, NCOA1, NCOA2, NCOA6, NCOR1, NCOR2, PPARA, RXRA, SIN3A, SIN3B, SMARCD3, TBL1X, TBL1XR1, TGS1.